Relations of Homo sapiens EDA in Comparative Toxicogenomics Database, through Pathway Commons
Pathway Commons computed the links between genes from records about chemicals. Many just mean that two genes share a chemical or a treatment in the cited papers.

EDA has its expression controlled by INS [PMID 28628672]; NOG [PMID 27188386].
EDA is affected by 17beta-estradiol [PMID 20823114]; 3-isobutyl-1-methyl-7H-xanthine [PMID 28628672]; N(alpha)-methyl-L-tryptophan [PMID 31054353]; Vitamin E [PMID 19244175]; Zinc deficiency [PMID 18356318]; aflatoxin B1 [PMID 27153756]; benzo[a]pyrene [PMID 22316170, 26238291, 27901495]; benzo[a]pyrene diol epoxide I [PMID 26238291]; bisphenol A [PMID 22576693, 25181051, 27685785, 28628672, 34947998]; bucladesine [PMID 20823114]; butanal [PMID 26079696]; cyclosporin A [PMID 25562108]; dexamethasone [PMID 28628672]; dorsomorphin [PMID 27188386]; doxorubicin [PMID 29803840]; entinostat [PMID 27188386]; formaldehyde [PMID 27664576]; indometacin [PMID 28628672]; leflunomide [PMID 28988120]; medroxyprogesterone acetate [PMID 20823114]; nickel atom [PMID 25583101]; paracetamol [PMID 29067470, 33387578]; silver molecular entity [PMID 29703973]; sodium arsenite [PMID 34032870, 36209798, 37682722]; sunitinib [PMID 31533062].
EDA is affected by valproic acid [PMID 23179753, 25979313, 26272509, 27188386, 29154799]; zinc sulfate [PMID 12756304].